Caption: The TLR-MyD88 signaling pathway contributes to the pathogenesis of multiple sclerosis (MS). The TLR-MyD88 and TLR-TRIF signaling pathways activate dendritic cells (DCs), Th17 cells, Th1 cells, and B cells and increase pro-inflammatory cytokine secretion. These pathogenic DCs can also promote the activation of Th1 and Th17 cells. Furthermore, the TLR signaling pathway destroys the blood brain barrier (BBB) and increases the expression of BBB-expressed adhesion molecules [ICAM-1 and vascular cell adhesion molecules (VCAM)-1] after being stimulated by PAMPs and endogenous danger-associated molecular patterns (DAMPs). The activation of these cells and the destruction of the BBB aggravate MS.
Paper: Inflammatory Role of TLR-MyD88 Signaling in Multiple Sclerosis. Chao Zheng, et al. Front Mol Neurosci. 2019;12:314. PMC6965019, F2
Pathway figure: TLR-MyD88 signaling pathway contributes to the pathogenesis of multiple sclerosis (MS)
